Relations of Homo sapiens PDE6C in Recon X, through Pathway Commons
Pathway Commons derived these pairs by rule from the database's reactions. Any PMIDs belong to those reactions, and may not test the pair.

PDE6C catalyses a step that follows the step catalysed by GUCY1A1 [PMID 1352257, 7601467, 7761400, 7777544, 7954658, 8786098 and 24 more]; GUCY1A2 [PMID 1352257, 7601467, 7761400, 7777544, 7954658, 8786098 and 24 more]; GUCY1B1 [PMID 1352257, 7601467, 7761400, 7777544, 7954658, 8786098 and 24 more]; GUCY1B2 [PMID 1352257, 7601467, 7761400, 7777544, 7954658, 8786098 and 24 more]; GUCY2C [PMID 1352257, 7601467, 7761400, 7777544, 7954658, 8786098 and 24 more]; GUCY2D [PMID 1352257, 7601467, 7761400, 7777544, 7954658, 8786098 and 24 more]; GUCY2F [PMID 1352257, 7601467, 7761400, 7777544, 7954658, 8786098 and 24 more]; NPR1 [PMID 1352257, 7601467, 7761400, 7777544, 7954658, 8786098 and 24 more].
PDE6C catalyses a step that precedes the step catalysed by AKR1A1 [PMID 8786098, 8884271, 9210593, 9419816, 9624146, 9716380 and 12 more]; AKR1B1 [PMID 8786098, 8884271, 9210593, 9419816, 9624146, 9716380 and 12 more]; GMPR [PMID 8188226, 8786098, 8884271, 9210593, 9419816, 9624146 and 12 more]; GMPR2 [PMID 8188226, 8786098, 8884271, 9210593, 9419816, 9624146 and 12 more]; GUK1 [PMID 8663313, 8786098, 8884271, 9210593, 9419816, 9624146 and 11 more]; NT5C2 [PMID 8450671, 8786098, 8884271, 9210593, 9419816, 9624146 and 12 more].
PDE6C controls consumption of 3',5'-cyclic GMP(1-) [PMID 8786098, 8884271, 9210593, 9419816, 9624146, 9716380 and 10 more].
PDE6C controls production of guanosine 5'-monophosphate(2-) [PMID 8786098, 8884271, 9210593, 9419816, 9624146, 9716380 and 10 more].
PDE6C is in a complex with PDE6A; PDE6B; PDE6D; PDE6G.